KCNH8: pathway-derived functional interactions
Reactome functional interaction network. Organism: Homo sapiens.

- KCNH8 is functionally linked, without direction, to [same complex] KCNAB1, KCNAB2, KCNAB3.